Organism: Listeria monocytogenes serotype 4a (strain HCC23)

Member: Coproheme decarboxylase, gene chdC (LMHCC_0433), UniProt B8DH02, EC 1.3.98.5
  Fe-coproporphyrin III + 2 H2O2 + 2 H(+) => heme b + 2 CO2 + 4 H2O [RHEA:56516]
  Fe-coproporphyrin III + H2O2 + H(+) => harderoheme III + CO2 + 2 H2O [RHEA:57940]
  harderoheme III + H2O2 + H(+) => heme b + CO2 + 2 H2O [RHEA:57944]
  Cofactors: Fe-coproporphyrin III
  Function: Involved in coproporphyrin-dependent heme b biosynthesis. Catalyzes the decarboxylation of Fe-coproporphyrin III (coproheme) to heme b (protoheme IX), the last step of the pathway. The reaction occurs in a stepwise manner with a three-propionate intermediate.
  Evidence for the pathway: by sequence model

Pathway: protoheme biosynthesis (porphyrin-containing compound metabolism) in Listeria monocytogenes serotype 4a (strain HCC23).
